FAM180B
Organism: Homo sapiens
Identifier: Q6P0A1
Protein name: Protein FAM180B

Regulation collected from pathway and interaction resources:
1. AR (Androgen receptor) regulates transcription of FAM180B [HTRIdb; PMID 20610535]

Intercellular roles and location: ecm, intracellular, secreted, transmembrane, transmembrane predicted